Relations of Homo sapiens EZR in Comparative Toxicogenomics Database, through Pathway Commons
Pathway Commons computed the links between genes from records about chemicals. Many just mean that two genes share a chemical or a treatment in the cited papers.

EZR controls expression of ATF3 [PMID 27137931]; ATF4 [PMID 27137931]; DDIT3 [PMID 27137931]; DDIT4 [PMID 27137931]; PTGS2 [PMID 27137931]; TRIB3 [PMID 27137931].
EZR has its expression controlled by FGF2 [PMID 37664457]; IGBP1 [PMID 29984889]; NOG [PMID 27188386].
EZR has its state changed by FLOT1 [PMID 22669515, 25895662]; FLOT2 [PMID 22669515, 25895662]; OGA; PRKCA [PMID 10893267, 10970850, 11146558, 14504278, 14993232, 15197272 and 49 more].
EZR is affected by 1-chloro-2,4-dinitrobenzene; 17beta-estradiol [PMID 15289156, 15737688, 19167446]; 17beta-hydroxy-17-methylestra-4,9,11-trien-3-one [PMID 16873375]; 17beta-hydroxy-5alpha-androstan-3-one [PMID 29581250]; 2-naphthylamine [PMID 18247414]; 4-hydroxynon-2-enal [PMID 12419474]; Arsenic [PMID 25304211]; Arsenic Trioxide [PMID 22521957, 25419056]; Atropine [PMID 17390078]; CGP 52608 [PMID 28238834]; Enterolactone [PMID 19167446]; N(alpha)-methyl-L-tryptophan [PMID 31054353]; Nicotine [PMID 18247414]; SB 203580 [PMID 24677693]; Selenium [PMID 19244175]; Triton X-100 [PMID 29893927]; U0126 [PMID 24677693]; Vitamin E [PMID 19244175]; acetylsalicylic acid [PMID 14976132]; acrolein [PMID 32699268]; all-trans-retinoic acid [PMID 23724009, 33167477]; alpha-pinene [PMID 32699268]; aristolochic acid A [PMID 33212167]; benzatropine [PMID 34122009]; benzo[a]pyrene [PMID 18247414, 27901495].
EZR is affected by benzo[a]pyrene diol epoxide I [PMID 19150397]; bicalutamide [PMID 16873375]; bis(2-chloroethyl) sulfide [PMID 33491125]; bis(2-ethylhexyl) phthalate [PMID 31163220]; bisphenol A [PMID 29097150, 29275510, 31601247, 32145629, 33024228, 33221593 and 3 more]; cadmium atom [PMID 24376830]; caffeine [PMID 35688186]; cannabidiol [PMID 34122009]; chloropicrin [PMID 26352163]; cisplatin [PMID 30871063]; clozapine [PMID 34122009]; cobalt dichloride [PMID 17553155, 19376846]; cocaine [PMID 20948987]; copper(II) oxide [PMID 25470785]; copper(II) sulfate [PMID 19549813]; coumestrol [PMID 19167446]; cyclohexanols [PMID 29893927]; cyclosporin A [PMID 25562108]; cytarabine [PMID 21198554]; dorsomorphin [PMID 27188386]; doxorubicin [PMID 29803840]; entinostat [PMID 26272509, 27188386]; enzyme inhibitor [PMID 23301498]; ethanol [PMID 29893927, 30319688]; haloperidol [PMID 34122009].
EZR is affected by hydrogen peroxide [PMID 20044591]; isobutanol [PMID 29432896]; ivermectin [PMID 32959892]; lead(0) [PMID 19921347]; leflunomide [PMID 28988120]; menadione [PMID 20044591]; methotrexate [PMID 21678067]; methylmercury chloride [PMID 23103053, 26272509]; microcystin-LR [PMID 24677693, 27352821, 27393157]; ochratoxin A [PMID 26314263, 28286205, 30763683]; ozone [PMID 32699268]; panobinostat [PMID 26272509, 27188386]; paracetamol [PMID 17562736, 22230336, 25458485]; parathion [PMID 17390078]; phenobarbital [PMID 19159669]; phenylmercury acetate [PMID 26272509, 27188386]; polychlorobiphenyl [PMID 21334430]; ribonucleotide; rigosertib [PMID 22351695]; silicon dioxide [PMID 25895662]; sodium arsenite [PMID 21925251, 29459688]; sodium dodecyl sulfate [PMID 29893927]; sodium hydroxide [PMID 29893927]; temozolomide [PMID 31758290]; tert-butyl hydroperoxide [PMID 12419474].
EZR is affected by testosterone enanthate [PMID 17440010]; trichostatin A [PMID 24935251, 26272509, 27188386]; triclosan [PMID 30510588]; urethane [PMID 28818685]; valproic acid [PMID 24383497, 25979313, 26272509, 27188386, 28001369, 29154799]; volatile organic compound [PMID 32699268]; withaferin A [PMID 25236891]; zoledronic acid [PMID 20977926].
EZR is in a complex with PRKCA; RORA.